Increased, Second Messenger Production
Key event 1242, AOP-Wiki

Level of organisation: Cellular
Cell type: eukaryotic cell
Component: process second-messenger-mediated signaling (GO:0019932), action increased
Upstream events: Agonism, Estrogen receptor
Downstream events: Increased, Non-genomic signaling

Part of:
- Estrogen receptor activation leading to breast cancer (AOP 200, as key event)